Ligand: tetrahydrodeoxycorticosterone
Type: metabolite

Targets:
- GABAA receptor α1 subunit [GABRA1] (allosteric modulator, potentiation, non-selective; human)
- GABAA receptor α2 subunit [GABRA2] (allosteric modulator, potentiation, non-selective; human)
- GABAA receptor α3 subunit [GABRA3] (allosteric modulator, potentiation, non-selective; human)
- GABAA receptor α4 subunit [GABRA4] (allosteric modulator, potentiation, non-selective; human)
- GABAA receptor α5 subunit [GABRA5] (allosteric modulator, potentiation, non-selective; human)
- GABAA receptor α6 subunit [GABRA6] (allosteric modulator, potentiation, non-selective; human)